Curated chemical-gene interactions, Comparative Toxicogenomics Database
Organism: Homo sapiens

The compound results in increased expression of protein:
- PRL (PMID 17335319)
- TNNI3 (PMID 14742781)

The compound results in decreased activity of protein:
- KCNH2 (PMID 28551711)

Interactions in context:
- the compound inhibits the reaction [CES1 protein results in increased hydrolysis of 4-nitrophenyl acetate] (PMID 20097249)
- the compound inhibits the reaction [CES1 protein results in increased hydrolysis of Methylphenidate] (PMID 20097249)
- the compound inhibits the reaction [Tetrachlorodibenzodioxin results in increased activity of CYP1A1 protein] (PMID 18493746)
- the compound inhibits the reaction [KCNH2 protein results in increased transport of Thallium] (PMID 21158687)
- the compound inhibits the reaction [SLC22A2 protein results in increased uptake of 4-(4-dimethylaminostyryl)-1-methylpyridinium] (PMID 21599003)

Effects on cell and tissue processes:
- the compound inhibits the reaction [1,2-dioctanoylglycerol results in increased histamine secretion mediated by immunoglobulin], in Basophils (PMID 2437919)
- the compound inhibits the reaction [Calcimycin results in increased histamine secretion mediated by immunoglobulin], in Basophils (PMID 2437919)
- the compound inhibits the reaction [N-Formylmethionine Leucyl-Phenylalanine results in increased histamine secretion mediated by immunoglobulin], in Basophils (PMID 2437919)
- the compound inhibits the reaction [Phorbol Esters results in increased histamine secretion mediated by immunoglobulin], in Basophils (PMID 2437919)

Compound: Perphenazine (MeSH D010546)
